Curated chemical-gene interactions, Comparative Toxicogenomics Database
Organism: organism not stated

Interactions in context:
- the compound promotes the reaction [[XDH protein results in increased reduction of Nitric Oxide] which results in increased chemical synthesis of Nitrous Oxide] (PMID 19301825)

Compound: 2,6-dimethoxy-1,4-benzoquinone (MeSH C030511)
